Organism: Homo sapiens

Regulation collected from pathway and interaction resources:
FOXP3 (Forkhead box protein P3) regulates transcription of [this gene product] [HTRIdb; PMID 20554955]
hsa-miR-152-3p targets the mRNA of [this gene product] [miRTarBase; PMID 34165388]
hsa-miR-21 targets the mRNA of [this gene product] [miRTarBase, ncRDeathDB; PMID 25446261]
hsa-miR-21* targets the mRNA of [this gene product] [ncRDeathDB; PMID 25446261]
hsa-miR-27b* targets the mRNA of [this gene product] [miRTarBase; PMID 33174006]

Target: CASC2
Identifier: Q6XLA1
Protein name: Protein CASC2, isoform 3